Schematic of Se-Duox expression under the control of PKA signalling pathway
PGE2 upregulates gene expression of dual oxidase in a lepidopteran insect midgut via cAMP signalling pathway. Seyedeh Minoo Sajjadian, et al. Open Biol. 2020 Oct;10(10):200197. PMC7653354, F7

A schematic of Se-Duox expression under the control of PKA signalling pathway. In response to bacterial challenge, PGE2 receptor on the cell surface is activated. AC can increase the amount of cAMP in the cytosol which induces PKA. Induced PKA causes CREB phosphorylation and subsequent translocation to the nucleus. CREB in the nucleus acts as a transcription factor and upregulates Se-Duox expression.
